MNXR195616: 2,4-dioxopentanoate acetylhydrolase

Reaction: acetylpyruvate (MNXM1369321) + H2O (WATER) = H(+) (MNXM1) + pyruvate (MNXM23) + acetate (MNXM26)
Mass and charge balanced.
EC numbers: 3.7.1.5 (acylpyruvate hydrolase); 3.7.1.6 (acetylpyruvate hydrolase)

The same reaction in each source database:
- KEGG R00324 (2,4-dioxopentanoate acetylhydrolase; acetylpyruvate acetylhydrolase): C02132 + H2O <=> Acetate + Pyruvate
- MetaCyc ACETYLPYRUVATE-HYDROLASE-RXN: acetylpyruvate + H2O => pyruvate + acetate + H+
- Rhea 16097: acetylpyruvate + H2O = acetate + pyruvate + H(+)
- SABIO-RK 810: H2O + Acetylpyruvate = Pyruvate + Acetate
